Ortholog: cytochrome c oxidase subunit 6c
KEGG ortholog K02268
Symbol: COX6C

Pathways
- Oxidative phosphorylation (map00190)
- Metabolic pathways (map01100)
- Cardiac muscle contraction (map04260)
- Thermogenesis (map04714)
- Non-alcoholic fatty liver disease (map04932)
- Alzheimer disease (map05010)
- Parkinson disease (map05012)
- Amyotrophic lateral sclerosis (map05014)
- Huntington disease (map05016)
- Prion disease (map05020)
- Pathways of neurodegeneration - multiple diseases (map05022)
- Chemical carcinogenesis - reactive oxygen species (map05208)
- Diabetic cardiomyopathy (map05415)

Modules
- Cytochrome c oxidase (M00154)

Genes in model organisms
- Homo sapiens (human): COX6C
- Mus musculus (house mouse): Cox6c
- Drosophila melanogaster (fruit fly): cype, COX6CL
- Caenorhabditis elegans (nematode): cox-6C
- Rattus norvegicus (rat): 120098258, Cox6c
- Danio rerio (zebrafish): cox6c

References
- Otsuka M et al. Nucleotide sequence of cDNA encoding human cytochrome c oxidase subunit VIc. Nucleic Acids Res 16:10916 (1988) PMID:2849755
